OptFlux repository model iWV1314: Inositol phosphate metabolism
Organism: an organism that the file does not name
15 reactions and 14 genes.

- alpha-D-glucose 6-phosphate_C6H13O9P => 1D-myo-inositol 3-phosphate_C6H13O9P in the cytosol. Myo-inositol-phosphate synthase (EC 5.5.1.4), encoded by AO090701000359.
- H2O_H2O + 1D-myo-inositol 3-phosphate_C6H13O9P => phosphate_H3O4P + myo-inositol_C6H12O6 in the cytosol. Inositol monophosphatase (EC 3.1.3.25), encoded by AO090206000077.
- oxygen + myo-inositol_C6H12O6 => D-glucuronate_C6H9O7 in the cytosol. Myo-inositol oxygenase (EC 1.13.99.1), encoded by AO090011000613.
- myo-inositol_C6H12O6 + NAD(+)_C21H27N7O14P2 => NADH_C21H29N7O14P2 + 2-keto-myo-inositol in the cytosol. Myo-inositol 2-dehydrogenase (EC 1.1.1.18), encoded by AO090011000611.
- myo-inositol_C6H12O6 + NAD(+)_C21H27N7O14P2 => NADH_C21H29N7O14P2 + 2-keto-myo-inositol in the cytosol. Myo-inositol 2-dehydrogenase (EC 1.1.1.18), encoded by AO090011000612.
- H2O_H2O + 1D-myo-inositol 3-phosphate_C6H13O9P => phosphate_H3O4P + myo-inositol_C6H12O6 in the cytosol. Inositol monophosphatase (EC 3.1.3.25), encoded by AO090038000262.
- H2O_H2O + 1D-myo-inositol 3-phosphate_C6H13O9P => phosphate_H3O4P + myo-inositol_C6H12O6 in the cytosol. Inositol monophosphatase (EC 3.1.3.25), encoded by AO090124000088.
- 1-phosphatidyl-1D-myo-inositols_C11H17O13PR2 => 1D-myo-inositol 1,2-cyclic phosphate_C6H11O8P + diglycerides_C5H6O5R2 in the cytosol. Phosphatidylinositol phospholipase C (EC 4.6.1.13), encoded by AO090003001009.
- myo-inositol hexakisphosphate_C6H18O24P6 => 6 phosphate_H3O4P + myo-inositol_C6H12O6 in the cytosol. Phytase (EC 3.1.3.8), encoded by AO090010000202.
- myo-inositol hexakisphosphate_C6H18O24P6 => 6 phosphate_H3O4P + myo-inositol_C6H12O6 in the cytosol. Phytase (EC 3.1.3.8), encoded by AO090023000692.
- myo-inositol hexakisphosphate_C6H18O24P6 => 6 phosphate_H3O4P + myo-inositol_C6H12O6 in the cytosol. Phytase (EC 3.1.3.8), encoded by AO090023000448.
- myo-inositol hexakisphosphate_C6H18O24P6 => 6 phosphate_H3O4P + myo-inositol_C6H12O6 in the cytosol. Phytase (EC 3.1.3.8), encoded by AO090023000481.
- H2O_H2O + 1D-myo-inositol 1,4,5-trisphosphate_C6H15O15P3 => phosphate_H3O4P + 1D-myo-inositol 1,4-bisphosphate_C6H14O12P2 in the cytosol. Inositol polyphosphate phosphatase (EC 3.1.3.56), encoded by AO090102000272.
- H2O_H2O + 1D-myo-inositol 1,4-bisphosphate_C6H14O12P2 => phosphate_H3O4P + myo-inositol_C6H12O6 in the cytosol. Inositol-1,4-bisphosphate 1-phosphatase (EC 3.1.3.57), no gene assigned.
- H2O_H2O + 1-phosphatidyl-1D-myo-inositol 4,5-bisphosphates_C11H19O19P3R2 => 1-phosphatidyl-1D-myo-inositol 4-phosphates_C11H18O16P2R2 + phosphate_H3O4P in the cytosol. Phosphoinositide phosphatase (EC 3.1.3.36), encoded by AO090023000764.